7a-Hydroxy-o-carbamoyl-deacetylcephalosporin C (cpd03976) in ModelSEED biochemistry

formula C15H19N4O9S, charge -1, mass 431.0; SMILES NC(=O)OCC1=C(C(=O)[O-])N2C(=O)[C@@](O)(NC(=O)CCC[C@@H]([NH3+])C(=O)[O-])[C@H]2SC1; InChIKey JMCGENBWRIPSAH-LNSLMCEBSA-M

Synonyms: 7-alpha-hydroxy-O-carbamoyl-deacetylcephalosporin C

KEGG C06569; MetaCyc CPD-9125

Formed in:
- O2 + 2-Oxoglutarate + O-Carbamoyl-deacetylcephalosporin C => CO2 + Succinate + 7a-Hydroxy-o-carbamoyl-deacetylcephalosporin C (rxn03614)
- H2O + O-Carbamoyl-deacetylcephalosporin C <=> 2 H+ + 7a-Hydroxy-o-carbamoyl-deacetylcephalosporin C (rxn25167)
- H2O + O-Carbamoyl-deacetylcephalosporin C + Acceptor <=> 7a-Hydroxy-o-carbamoyl-deacetylcephalosporin C + Donor-H2 (rxn47490)
Consumed in:
- S-Adenosyl-L-methionine + 7a-Hydroxy-o-carbamoyl-deacetylcephalosporin C <=> S-Adenosyl-homocysteine + H+ + Cephamycin C (rxn03615)